Possible Homo sapiens genes, matched automatically to the figure's text: NLRP3, IL16, HMGB1, TNF, IL6

Caption: Role of the LGM2605 in preventing asbestos-induced inflammation, oxidative/nitrosative cell damage, cell injury, and cell death proposed mechanism of asbestos-induced inflammation and oxidative/nitrosative stress and the protective effect of LGM2605. Asbestos exposure leads to the production of ROS (such as H2O2, .OH) that activates an inflammatory cascade, of which the NLRP3 inflammasome is involved. NLRP3 activation leads to the release of cytokines IL-1β and IL-18. These cytokines drive inflammation-induced cell death. Under these conditions, the damage-associated molecular pattern protein HMGB1 is either released by dead cells or passively secreted from inflamed cells. HMGB1 release can also lead to a feed forward cycle of IL-1β and IL-18 induction and activation. Importantly, asbestos-induced inflammation is largely driven by HMGB1 and the NLRP3 inflammasome. Frustrated phagocytosis of asbestos fibers may lead to cell necrosis and the subsequent release of HMGB1, which promotes the activation of the NLRP3 inflammasome. Asbestos-induced ROS generation exacerbates this signaling cascade and further promotes malignant transformation. Combined, HMGB1 and NLRP3 inflammasome activation, induces a proinflammatory signaling cascade that ultimately leads to IL-1β and TNFα secretion and NF-κB activation. LGM2605 exhibits a pluripotent role in preventing ROS/RNS generation and inflammation following asbestos exposure through several mechanisms: (1) LGM2605 directly scavenges free radicals (ROS, such as H2O2, .OH) and mitigates asbestos-induced ROS/RNS generation, (2) LGM2605 inhibits the proinflammatory NF-κB pathway presumably via reduced levels of ROS (either due to direct scavenging or due to increased antioxidant enzyme expression) or via direct inhibition of the transcription factor. LGM2605 decreased the levels of NLRP3 inflammasome (protein), HMGB1 (protein and mRNA), and the levels of iNOS (protein and mRNA), and (3) LGM2605 activates Nrf2 and induces the expression of cellular antioxidant and detoxification enzymes.
Paper: The Synthetic Lignan Secoisolariciresinol Diglucoside Prevents Asbestos-Induced NLRP3 Inflammasome Activation in Murine Macrophages. Ralph A. Pietrofesa, et al. Oxid Med Cell Longev. 2017;2017:7395238. PMC5615985, F6
Pathway figure: Role of the LGM2605 in preventing asbestos-induced inflammation, oxidative/nitrosative cell damage, cell injury, and cell death proposed mechanism of asbestos-induced inflammation and oxidative/nitrosative stress and the protective effect of LGM2605
